References for The Glycoslyphosphatidylinositol (GPI) Membrane Anchoring Protein GWT1 (GWT1) Family (TC 9.B.315)

Müller, G.A., M.H. Tschöp, and T.D. Müller. (2021). Chip-Based Sensing of the Intercellular Transfer of Cell Surface Proteins: Regulation by the Metabolic State. Biomedicines 9:.